Pathway figure: Evolution of Our Understanding of XIAP Deficiency
Paper: Evolution of Our Understanding of XIAP Deficiency. Anne C. A. Mudde, et al. Front Pediatr. 2021;9:660520. PMC8247594, F3
Automatic matches of the figure's words to Homo sapiens gene names (unchecked): TRAF2, DAP, NOD2, RIPK3, CAP1, CAP2, TAB2, TAB3, TAB1, XIAP, TLR4, FADD, NLRP3, RAC1, TNF, SYK, IFNAR1
Automatic matches of the figure's words to Mus musculus gene names (unchecked): Traf2, Dap, Nod2, Ripk3, Cap1, Cap2, Tab2, Tab3, Tab1, Ripk2, Xiap, Tlr4, Fadd, Ripk1, Nlrp3, Rac1, Tnf, Syk, Ifnar1

Caption: XIAP plays a key function in various immune pathways. (A) XIAP is required for pattern recognition receptors (PPR) mediated innate immune responses. (i) XIAP is essential for the NOD1/2 induced activation of the NF-κB and MAPK pathways and secretion of pro-inflammatory cytokines and chemokines (). NOD1 and NOD2 are intracellular PRRs that bind DAP and MDP, respectively (, ). Upon ligand binding, XIAP, together with cIAP1/2, ubiquitinates RIPK2, which subsequently acts as a scaffold for the TAK/TAB1 and IKK complexes, leading to activation of the MAPK and NF-κB pathways, respectively (, , ). The TAK/TAB1 also links to the IKK complex, thereby inducing activation of the NF-κB pathway (, , , ). Upon NOD activation, XIAP also recruits LUBAC, which in turn conjugates linear Ub chains to RIPK2. The concurrent ubiquitination of RIPK2 by XIAP and LUBAC is necessary for efficient activation of the canonical IKK for NF-κB activation (, , ). (ii) XIAP is necessary in Dectin-1 signalling. Dectin-1 is a transmembrane PRR that detects β-glucan. Upon Dectin-1 stimulation, XIAP binds and ubiquitinates BCL-10, which is essential for the activation of the NF-κB and MAPK pathways and cytokine production. BCL-10 is also involved in Rac1-dependent phagocytosis, which again relies on ubiquitination of BCL-10 by XIAP (). (B) XIAP regulates the activation of inflammasomes via TLR/TNFR signalling. (i) Following TNFR1 and TLR signalling, RIPK3 can recruit RIKP1 to activate caspase-8 (, ). In this process, XIAP has an inhibitory effect on the ripopotosome by controlling the ubiquitination of RIKP1 in a RIPK3-dependent manner (, ). (ii) XIAP inhibits MLKL necroptotic signalling, which is promoted by RIPK3 in the absence of caspase-8 (). (iii) TLR-MyD88 signalling causes the proteasomal degradation of cIAP1 and its adaptor TRAF2 by inducing TNF and TNFR2 signalling. This proteasomal degradation is inhibited by TLR-TRIF induced IFN-β. Loss of XIAP promotes LPS-induced cIAP1 degradation. Subsequently, cIAP1 loss in the absence of XIAP promotes TLR-induced RIPK3 caspase-8 and IL-1β activity, eventually leading to IL-1β maturation, caspase-8 cleavage and enhanced cell death (). (iiii) TNFR2 activation acts as a signal 1 for priming the canonical inflammasome and induces expression of pro-inflammatory cytokines. XIAP loss and TNFR1 signalling play a role as signal 2 for activation of the inflammasome. This is mediated by RIPK1 and ROS production. In the absence of XIAP, TNFR2 stimulation leads to TNF production, followed by TNFR1 mediated cell death (). Created with BioRender.com.
